Organism: Thermosipho africanus (strain TCF52B)

Sub-pathway: L-seryl-tRNA(Sec) from L-serine and tRNA(Sec)
Step 1 of 1: Serine--tRNA ligase, gene serS (THA_487), UniProt B7IFW4, EC 6.1.1.11
  tRNA(Ser) + L-serine + ATP = L-seryl-tRNA(Ser) + AMP + diphosphate + H(+) [RHEA:12292]
  tRNA(Sec) + L-serine + ATP = L-seryl-tRNA(Sec) + AMP + diphosphate + H(+) [RHEA:42580]
  Location: Cytoplasm
  Evidence for the pathway: by sequence model

Pathway: selenocysteinyl-tRNA(Sec) biosynthesis (aminoacyl-trna biosynthesis) in Thermosipho africanus (strain TCF52B).
